MNXR193279: 3-hydroxyacyl-[acyl-carrier-protein] dehydratase

Reaction: a (2E,12S)-12-methyltetradec-2-enoyl-[acp] (MNXM1133785) + H2O (WATER) = a (3R,12S)-3-hydroxy-12-methyltetradecanoyl-[acp] (MNXM1133866)
Mass and charge balanced.
Compounds:
- a (2E,12S)-12-methyltetradec-2-enoyl-[acp] (MNXM1133785; metacycM:12-Methyltetradec-2-enoyl-ACPs), C29H51N3O9PS*2, charge -1, SMILES [*]N[C@@H](COP(=O)([O-])OCC(C)(C)[C@@H](O)C(=O)NCCC(=O)NCCSC(=O)/C=C/CCCCCCCC[C@@H](C)CC)C([*])=O
- H2O (WATER; mnx:WATER), H2O, charge 0, SMILES [H]O[H]
- a (3R,12S)-3-hydroxy-12-methyltetradecanoyl-[acp] (MNXM1133866; metacycM:3-Hydroxy-12-Methyltetradecanoyl-ACPs), C29H53N3O10PS*2, charge -1, SMILES [*]N[C@@H](COP(=O)([O-])OCC(C)(C)[C@@H](O)C(=O)NCCC(=O)NCCSC(=O)C[C@H](O)CCCCCCCC[C@@H](C)CC)C([*])=O
EC numbers: 4.2.1.59 (3-hydroxyacyl-[acyl-carrier-protein] dehydratase)

The same reaction in each source database:
- MetaCyc RXN-21632: a (3R,12S)-3-hydroxy-12-methyltetradecanoyl-[acp] => a (2E,12S)-12-methyltetradec-2-enoyl-[acp] + H2O
